A-841720
Type: synthetic organic

Targets:
1. mGlu1 receptor [Grm1] (allosteric modulator, negative; pIC50 9.0-9.0; rat; PMID 18054908, 16809035)
2. mGlu1 receptor [GRM1] (allosteric modulator, negative, selective; pIC50 8.0; human; PMID 16279797)